Increase, kidney fibrosis
Key event 2404, AOP-Wiki

Level of organisation: Tissue

Part of:
- Calcineurin inhibitor induced nephrotoxicity leading to kidney failure (AOP 622, as key event)